Caption: Six independent cohorts were assessed. These included the discovery sample, three replication cohorts, and two post-mortem brain cohorts. AUD alcohol use disorder, FDR false discovery rate, GS Generation Scotland: Scottish Family Health Study, GTP Grady Trauma Project, WCGNA weighted genome coregulation network analysis, BOLD blood oxygen level-dependent, fMRI functional magnetic resonance imaging, MRI magnetic resonance imaging, GAS5 growth arrest specific 5, FKBP5 FK506-binding protein 5.
Paper: Epigenome-wide association study and multi-tissue replication of individuals with alcohol use disorder: evidence for abnormal glucocorticoid signaling pathway gene regulation. Falk W. Lohoff, et al. Mol Psychiatry. 2021;26(6):2224-2237. PMC7658001, F1
Pathway figure: Flowchart of analyses and datasets used
